Ligand: A0A5F8MPJ2
Organism: Mus musculus

Receptors in cell-cell communication lists:
A0A338P795: listed by OmniPath ligrecextra; PMID 32196115
Insr (Insulin receptor): listed by OmniPath ligrecextra; PMID 11374898, 9447983, 17145710
Itga1 (Integrin alpha-1): listed by OmniPath ligrecextra; PMID 32196115